EC 1.2.1.94: farnesal dehydrogenase

Reaction catalysed:
- (2E,6E)-farnesal + NAD(+) + H2O = (2E,6E)-farnesoate + NADH + 2 H(+)
Comments:
- Invoved in juvenile hormone production in insects.
- The enzyme was described from the corpora allata of Drosophila melanogaster (fruit fly), Manduca sexta (tobacco hornworm) and Aedes aegypti (dengue mosquito).
Class: Oxidoreductases (EC 1.-.-.-) > Acting on the aldehyde or oxo group of donors (EC 1.2.-.-) > With NAD(+) or NADP(+) as acceptor (EC 1.2.1.-)
Rhea reactions: (2E,6E)-farnesal + NAD(+) + H2O = (2E,6E)-farnesoate + NADH + 2 H(+) (RHEA:24216)

Swiss-Prot proteins (5 in 5 organisms):
- Homo sapiens (Human): ALDH3A2 (P51648)
- Macaca fascicularis (Crab-eating macaque) (Cynomolgus monkey): ALDH3A2 (Q60HH8)
- Mus musculus (Mouse): Aldh3a2 (P47740)
- Pongo abelii (Sumatran orangutan) (Pongo pygmaeus abelii): ALDH3A2 (Q5RF60)
- Rattus norvegicus (Rat): Aldh3a2 (P30839)
